Reaction: N(pros)-methyl-L-histidine [side 1] = N(pros)-methyl-L-histidine [side 2]
Mass and charge balanced. Transport between compartments.
Compounds:
- N(pros)-methyl-L-histidine (MNXM739680; chebi:143076), C7H11N3O2, charge 0, SMILES CN1C=NC=C1C[C@H]([NH3+])C(=O)[O-]

The same reaction in each source database:
- BiGG: 3-Methylhistidine [model boundary] = 3-Methylhistidine [extracellular]

Names: Exchange of Methyl-Histidine

Source identifiers: BiGG EX_3mhis_e
MetaNetX MNXR156367
